Sema4d (MGI:MGI:109244)
Organism: Mus musculus
Type: Gene Ontology causal activity model

Annotated activities:
- Sema4d acts causally upstream of or within positive regulation of axonogenesis [PMID 15330859]
- Sema4d has protein binding; input Lrig2 [PMID 2917992]
- Sema4d has signaling receptor binding; input Plxnb1 [PMID 15330859]
- Sema4d has signaling receptor binding; input Plxnb2 [PMID 15330859]